# 2-Hydroxyphenylacetate
KEGG compound C05852
Also called: 2-Hydroxyphenylacetic acid

Properties
* Formula: C8H8O3
* Exact mass: 152.0473
* Mol weight: 152.15

Reactions
* Phenylpyruvate + Oxygen <=> 2-Hydroxyphenylacetate + CO2 (R01372, EC 1.13.11.27)
* 2-Hydroxyphenylacetate <=> 2,6-Dihydroxyphenylacetate (R05001)
* 2-Hydroxyphenylacetate + Oxygen + NADH + H+ <=> Homogentisate + NAD+ + H2O (R05450, EC 1.14.13.-)
* Phenylacetic acid + [Reduced NADPH---hemoprotein reductase] + Oxygen <=> 2-Hydroxyphenylacetate + [Oxidized NADPH---hemoprotein reductase] + H2O (R05487, EC 1.14.14.54)

Pathways
* Phenylalanine metabolism (map00360)
* Styrene degradation (map00643)
* Metabolic pathways (map01100)
* Microbial metabolism in diverse environments (map01120)

Cross-references
* CAS: 614-75-5
* PubChem: 8145
* ChEBI: 28478
* PDB-CCD: OHP[PDBj]
* J-GLOBAL: J27.607C
